MNXR166926: teichoic acid glycerol-phosphate primase

Reaction: CMP + 4-O-[(2R)-glycerylphospho]-N-acetyl-beta-D-mannosaminyl-(1->4)-N-acetyl-alpha-D-glucosaminyl di-trans,octa-cis-undecaprenyl diphosphate + H(+) = N-acetyl-beta-D-mannosaminyl-(1->4)-N-acetyl-alpha-D-glucosaminyl di-trans,octa-cis-undecaprenyl diphosphate + CDP-glycerol
Mass and charge balanced.
Compounds:
- CMP (MNXM1103302; chebi:60377), C9H12N3O8P, charge -2, SMILES NC1=NC(=O)N([C@@H]2O[C@H](COP(=O)([O-])[O-])[C@@H](O)[C@H]2O)C=C1
- 4-O-[(2R)-glycerylphospho]-N-acetyl-beta-D-mannosaminyl-(1->4)-N-acetyl-alpha-D-glucosaminyl di-trans,octa-cis-undecaprenyl diphosphate (MNXM162634; chebi:132211), C74H122N2O22P3, charge -3, SMILES CC(=O)N[C@H]1[C@@H](OP(=O)([O-])OP(=O)([O-])OC/C=C(/C)CC/C=C(/C)CC/C=C(/C)CC/C=C(/C)CC/C=C(/C)CC/C=C(/C)CC/C=C(/C)CC/C=C(/C)CC/C=C(\C)CC/C=C(\C)CCC=C(C)C)O[C@H](CO)[C@@H](O[C@@H]2O[C@H](CO)[C@@H](OP(=O)([O-])OC[C@H](O)CO)[C@H](O)[C@H]2NC(C)=O)[C@@H]1O
- H(+) (MNXM1; mnx:PROTON), H, charge 1, SMILES [H+]
- N-acetyl-beta-D-mannosaminyl-(1->4)-N-acetyl-alpha-D-glucosaminyl di-trans,octa-cis-undecaprenyl diphosphate (MNXM1368942; chebi:132210), C71H116N2O17P2, charge -2, SMILES CC(=O)N[C@@H]1[C@H](O[C@H]2[C@H](O)[C@@H](NC(C)=O)[C@@H](OP(=O)([O-])OP(=O)([O-])OC/C=C(/C)CC/C=C(/C)CC/C=C(/C)CC/C=C(/C)CC/C=C(/C)CC/C=C(/C)CC/C=C(/C)CC/C=C(/C)CC/C=C(\C)CC/C=C(\C)CCC=C(C)C)O[C@@H]2CO)O[C@H](CO)[C@@H](O)[C@@H]1O
- CDP-glycerol (MNXM740148; chebi:58311), C12H19N3O13P2, charge -2, SMILES NC1=NC(=O)N([C@@H]2O[C@H](COP(=O)([O-])OP(=O)([O-])OC[C@H](O)CO)[C@@H](O)[C@H]2O)C=C1
EC numbers: 2.7.8.44 (teichoic acid glycerol-phosphate primase)

The same reaction in each source database:
- Rhea 33815: N-acetyl-beta-D-mannosaminyl-(1->4)-N-acetyl-alpha-D-glucosaminyl di-trans,octa-cis-undecaprenyl diphosphate + CDP-glycerol = 4-O-[(2R)-glycerylphospho]-N-acetyl-beta-D-mannosaminyl-(1->4)-N-acetyl-alpha-D-glucosaminyl di-trans,octa-cis-undecaprenyl diphosphate + CMP + H(+)
